Caption: Sources of ROS in the diabetic heart. NADPH oxidase, mitochondria respiratory chain, Arachidonic acid (AA), xanthine oxidase and uncoupling of NOS are major source of ROS in the diabetic heat. Activated NADPH, dysfunctional mitochondrial respiratory chain, decreased availability of tetrahydrobiopterin (BH4) in uncoupled eNOS, activated 12/15-LOX pathway in AA and xanthine oxidase generate superoxide anion (·O2−) in the heart. SOD isoforms, MnSOD, and CuZn SOD dismutate superoxide anion (·O2−) to produce hydrogen peroxide (H2O2). Superoxide anion (·O2−), hydrogen peroxide (H2O2), hydroxyl radical (·OH), endothelial nitric oxide synthase (eNOS), superoxide dismutase (SOD), dihydrobiopterin (BH2), tetrahydrobiopterin (BH4).
Paper: Diabetic Cardiovascular Disease Induced by Oxidative Stress. Yosuke Kayama, et al. Int J Mol Sci. 2015 Oct;16(10):25234-25263. PMC4632800, Figure 2
Pathway figure: Sources of ROS in the diabetic heart
